Valsartan ameliorates high glucose-induced peritoneal ﬁbrosis by blocking mTORC1 signaling
Valsartan ameliorates high glucose-induced peritoneal ﬁbrosis by blocking mTORC1 signaling. Jing Liu, et al. Exp Biol Med (Maywood). 2020 Jun;245(11):983-993. PMC7427179, F7

Schematic model of the protective mechanism of valsartan against HG-induced PF in PMCs. Valsartan significantly inhibits HG-induced ECM accumulation in the peritoneum, which manifests as decreased expression levels of α-SMA and collagen I. These effects are correlated with a decrease in the expression of the mTORC1 pathway, which is mediated by the downregulation of p-mTOR, p-4EBP1, and p-S6K1 levels. Overall, valsartan exerts an obvious protective effect against HG-induced PF, which is partly due to the inhibition of the mTORC1 pathway in PMCs. (A color version of this figure is available in the online journal.)

Automatic matches of the figure's words to Homo sapiens gene names (unchecked): EIF4EBP1, SLC26A4, PTGDS, MTOR, RPS6KB1, ACTA1, COL6A1, COL6A2, COL6A3, COL6A5, COL6A6, COL7A1, COL8A1, COL8A2, COL9A1, COL9A2, COL9A3, COL10A1, COL11A1, COL11A2, COL12A1, COL13A1, COL14A1, COL15A1, COL16A1, COL17A1, COL18A1, COL19A1, COL20A1, COL21A1, COL22A1, COL23A1, COL24A1, COL25A1, COL26A1, COL27A1, COL28A1, COL1A1, COL1A2, COL4A1, COL4A2, COL4A3, COL4A4, COL4A5, COL4A6, COL5A1, COL5A2, COL5A3
